An enzyme

This enzyme is Transferred to 7.2.2.21.
EC 3.6.3.3
Class: Hydrolases > Acting on acid anhydrides > Acting on acid anhydrides to catalyse transmembrane movement of substances

Comment
  Transferred entry: Cd2+-exporting ATPase. Now EC 7.2.2.21, Cd2+-exporting ATPase

History
  EC 3.6.3.3 created 2000, deleted 2019
